Organism: Homo sapiens

Ligands in cell-cell communication lists:
- Allopregnanolone: listed by MEBOCOST, MetaLinksDB; metabolite receptor; metabolite inhibition
- Tetrahydrodeoxycorticosterone: listed by MEBOCOST, MetaLinksDB; metabolite receptor; metabolite inhibition
- gamma-Aminobutyric acid: listed by MEBOCOST, MetaLinksDB; metabolite receptor; metabolite activation; score 995; PMID 30891080
- Amoxapine: listed by MetaLinksDB; metabolite inhibition; score 800
- Dehydroepiandrosterone: listed by MetaLinksDB; metabolite inhibition; score 800
- Desflurane: listed by MetaLinksDB; metabolite activation; score 800
- Ethanol: listed by MetaLinksDB; metabolite inhibition; score 962; metabolite activation
- GABA (made or released through GAD1+GAD2+SLC32A1): listed by NeuronChatDB; Neurotransmitter
- Isoflurane: listed by MetaLinksDB; metabolite activation; score 800
- NPTN (Neuroplastin): listed by NicheNet v1; predicted
- Potassium: listed by MetaLinksDB; metabolite inhibition; score 907
- Progabide: listed by MetaLinksDB; metabolite activation; score 800; score 816
- Sevoflurane: listed by MetaLinksDB; metabolite activation; score 800
- Zinc: listed by MEBOCOST; metabolite receptor

Receptor: GABRA1
Protein name: Gamma-aminobutyric acid receptor subunit alpha-1